Source: MetaCrop pathway diagram (crop plants)

Processes:
1. D-ribulose 1,5-bisphosphate [plastid] + O2 [plastid] => 2-phosphoglycolate [plastid] + 3-phospho-D-glycerate [plastid]
   catalysed by: ribulose-bisphosphate carboxylase (EC 4.1.1.39) [plastid]
2. H2O [plastid] + 2-phosphoglycolate [plastid] => glycolate [plastid] + P [plastid]
   catalysed by: phosphoglycolate phosphatase (EC 3.1.3.18) [plastid]
3. H+ [cytosol] + glycolate [plastid] => glycolate [cytosol] + H+ [plastid]
   stimulated by: glycolate/glycerate transporter [membrane]
4. glycolate [cytosol] => glycolate [peroxisome]
5. O2 [peroxisome] + glycolate [peroxisome] => H2O2 [peroxisome] + glyoxylate [peroxisome]
   catalysed by: (S)-2-hydroxy-acid oxidase (EC 1.1.3.15) [peroxisome]
6. L-glutamate [peroxisome] + glyoxylate [peroxisome] => L-glycine [peroxisome] + 2-oxoglutarate [peroxisome]
   catalysed by: glycine transaminase (EC 2.6.1.4) [peroxisome]
7. L-glycine [peroxisome] => L-glycine [cytosol]
8. L-glycine [cytosol] => L-glycine [mitochondrion]
9. NADH [mitochondrion] + H+ [mitochondrion] + lipoylprotein [mitochondrion] <=> dihydrolipoylprotein [mitochondrion] + NAD+ [mitochondrion]
   catalysed by: dihydrolipoyl dehydrogenase (EC 1.8.1.4) [mitochondrion]
10. dihydrolipoylprotein [mitochondrion] + NH3 [mitochondrion] + 5,10-methylenetetrahydrofolate [mitochondrion] <=> tetrahydrofolate [mitochondrion] + S-aminomethyl- dihydrolipoylprotein [mitochondrion]
   catalysed by: aminomethyltransferase (EC 2.1.2.10) [mitochondrion]
11. S-aminomethyl- dihydrolipoylprotein [mitochondrion] + CO2 [mitochondrion] <=> lipoylprotein [mitochondrion] + L-glycine [mitochondrion]
   catalysed by: glycine dehydrogenase (aminomethyl-transferring) (EC 1.4.4.2) [mitochondrion]
12. L-glycine [mitochondrion] + 5,10-methylenetetrahydrofolate [mitochondrion] + H2O [mitochondrion] <=> tetrahydrofolate [mitochondrion] + L-serine [mitochondrion]
   catalysed by: glycine hydroxymethyltransferase (EC 2.1.2.1) [mitochondrion]
13. L-serine [mitochondrion] => L-serine [cytosol]
14. L-serine [cytosol] => L-serine [peroxisome]
15. glyoxylate [peroxisome] + L-serine [peroxisome] => L-glycine [peroxisome] + hydroxypyruvate [peroxisome]
   catalysed by: serine--glyoxylate transaminase (EC 2.6.1.45) [peroxisome]
16. hydroxypyruvate [peroxisome] + NADH [peroxisome] + H+ [peroxisome] => NAD+ [peroxisome] + D-glycerate [peroxisome]
   catalysed by: glycerate dehydrogenase (EC 1.1.1.29) [peroxisome]
17. D-glycerate [peroxisome] => D-glycerate [cytosol]
18. D-glycerate [cytosol] + H+ [plastid] => D-glycerate [plastid] + H+ [cytosol]
   stimulated by: glycolate/glycerate transporter [membrane]
19. ATP [plastid] + D-glycerate [plastid] => ADP [plastid] + 3-phospho-D-glycerate [plastid]
   catalysed by: glycerate 3-kinase (EC 2.7.1.31) [plastid]
20. H2O2 [peroxisome] + O2 [peroxisome] => H2O [peroxisome]
   catalysed by: catalase (EC 1.11.1.6) [peroxisome]

Pathway name: Photorespiration
